(2S)-2-aminodecanoyl-[L-seryl-carrier protein ClbE] (cpd48437) in ModelSEED biochemistry

formula C24H46N4O9PR2S, charge 1; SMILES *[NH2+][C@@H](COP(=O)([O-])OCC(C)(C)[C@@H](O)C(=O)NCCC(=O)NCCSC(=O)[C@@H]([NH3+])CCCCCCCC)C(*)=O

MetaCyc 2-Aminodecanoyl-ClbE

Formed in:
- 2 NADPH + 3 H+ + Octanoyl-ACP + Aminomalonyl-PCP <=> H2O + 2 NADP + CO2 + ACP + (2S)-2-aminodecanoyl-[L-seryl-carrier protein ClbE] (rxn57397)
Consumed in:
- Malonyl-acyl-carrierprotein- + (2S)-2-aminodecanoyl-[L-seryl-carrier protein ClbE] <=> CO2 + ACP + (4S)-4-amino-3-oxododecanoyl-[L-seryl-carrier protein ClbE] (rxn58243)